One subsystem of OptFlux repository model iAK692, a genome-scale metabolic model of an organism that the file does not name: 11 reactions and 14 genes.

- L-homoserine + ATP => O-phospho-L-homoserine + ADP + H+ in the cytosol. SP0143 (EC 2.7.1.39), encoded by SPLC1_S100630.
- O-phospho-L-homoserine + H2O => phosphate + L-threonine in the cytosol. SP0145 (EC 4.2.3.1), encoded by SPLC1_S031460 or SPLC1_S203740.
- L-homoserine + NADP+ <=> L-aspartate-semialdehyde + NADPH + H+ in the cytosol. SP0144 (EC 1.1.1.3), encoded by SPLC1_S031170.
- NADP+ + phosphate + L-aspartate-semialdehyde <=> NADPH + L-aspartyl-4-phosphate + H+ in the cytosol. SP0146 (EC 1.2.1.11), encoded by SPLC1_S230230.
- L-aspartate + ATP <=> L-aspartyl-4-phosphate + ADP in the cytosol. SP0148 (EC 2.7.2.4), encoded by SPLC1_S011430.
- pyruvate + L-aspartate-semialdehyde => 2 H2O + L-2,3-dihydrodipicolinate + H+ in the cytosol. SP0147 (EC 4.2.1.52), encoded by SPLC1_S230240.
- L-2,3-dihydrodipicolinate + NADPH + H+ => tetrahydrodipicolinate + NADP+ in the cytosol. SP0149 (EC 1.3.1.26), encoded by SPLC1_S081200.
- tetrahydrodipicolinate + L-glutamate <=> L,L-diaminopimelate + alpha-ketoglutarate in the cytosol. SP0150 (EC 2.6.1.17), encoded by SPLC1_S051440 and SPLC1_S101340.
- L,L-diaminopimelate <=> meso-diaminopimelate in the cytosol. SP0151 (EC 5.1.1.7), encoded by SPLC1_S041570.
- meso-diaminopimelate + H+ => CO2 + L-lysine in the cytosol. SP0152 (EC 4.1.1.20), encoded by SPLC1_S031410 or SPLC1_S130840.
- L-lysine + H+ => CO2 + cadaverine in the cytosol. SP0153 (EC 4.1.1.18), encoded by SPLC1_S201430.

Genes: SPLC1_S100630, SPLC1_S031170, SPLC1_S031460, SPLC1_S203740, SPLC1_S230230, SPLC1_S230240, SPLC1_S011430, SPLC1_S081200, SPLC1_S051440, SPLC1_S101340, SPLC1_S041570, SPLC1_S031410, SPLC1_S130840, SPLC1_S201430

Subsystem: Threonine Lysine and Homoserine Metabolism